MNXR174814: ATP phosphohydrolase (disaccharide-importing)

Reaction: H(+) (MNXM1) [side 1] + beta-D-fructofuranosyl alpha-D-mannopyranoside (MNXM3543) [side 1] + ADP (MNXM40333) [side 1] + phosphate (MNXM9) [side 1] = beta-D-fructofuranosyl alpha-D-mannopyranoside (MNXM3543) [side 2] + ATP (MNXM3) [side 1] + H2O (WATER) [side 1]
Mass and charge balanced. Transport between compartments.
Compounds:
- H(+) (MNXM1; mnx:PROTON), H, charge 1, SMILES [H+]
- beta-D-fructofuranosyl alpha-D-mannopyranoside (MNXM3543; chebi:51833), C12H22O11, charge 0, SMILES OC[C@H]1O[C@@](CO)(O[C@H]2O[C@H](CO)[C@@H](O)[C@H](O)[C@@H]2O)[C@@H](O)[C@@H]1O
- ADP (MNXM40333; chebi:456216), C10H12N5O10P2, charge -3, SMILES NC1=NC=NC2=C1N=CN2[C@@H]1O[C@H](COP(=O)([O-])OP(=O)([O-])[O-])[C@@H](O)[C@H]1O
- phosphate (MNXM9; chebi:43474), HO4P, charge -2, SMILES [H]OP(=O)([O-])[O-]
- ATP (MNXM3; chebi:30616), C10H12N5O13P3, charge -4, SMILES NC1=NC=NC2=C1N=CN2[C@@H]1O[C@H](COP(=O)([O-])OP(=O)([O-])OP(=O)([O-])[O-])[C@@H](O)[C@H]1O
- H2O (WATER; mnx:WATER), H2O, charge 0, SMILES [H]O[H]
EC numbers: 3.6.3.18 (Transferred entry: 7.5.2.2)

The same reaction in each source database:
- ModelSEED rxn18494 (ATP phosphohydrolase (disaccharide-importing); 3.6.3.18-RXN.ce.metaexp.CPD-10684_CPD-10684; oligosaccharide-transporting ATPase): H2O [inside] + ATP [inside] + Mannosylfructose [outside] = ADP [inside] + Phosphate [inside] + H+ [inside] + Mannosylfructose [inside]
